probable permease of ABC transporter (PA5230); also called yhhJ

Organism: Pseudomonas aeruginosa PAO1
Location: Cytoplasmic Membrane
General function: transport
Specific function: ATP binding, ATPase activity, coupled to transmembrane movement of substances